One subsystem of rhto, a genome-scale metabolic model of Rhodotorula toruloides: 199 reactions and 20 genes (part 2 of 2).

- H2O + 1-phosphatidyl-1D-myo-inositol 3,5-bisphosphate (1-16:0, 2-16:1) → 1-phosphatidyl-1D-myo-inositol 3-phosphate (1-16:0, 2-16:1) + phosphate in the cell envelope. PI 3,5-P2 phosphatase (1-16:0, 2-16:1), cell envelope (EC 3.1.3.-, 3.1.3.36), encoded by RHTO_02876 or RHTO_02964. Included by getModelFromHomology
- H2O + 1-phosphatidyl-1D-myo-inositol 3-phosphate (1-16:0, 2-16:1) → 1-phosphatidyl-1D-myo-inositol (1-16:0, 2-16:1) + phosphate in the cell envelope. PI 3-P phosphatase (1-16:0, 2-16:1), cell envelope (EC 3.1.3.-, 3.1.3.36), encoded by RHTO_02876 or RHTO_02964. Included by getModelFromHomology
- ATP + 1-phosphatidyl-1D-myo-inositol (1-16:0, 2-16:1) → H+ + ADP + 1-phosphatidyl-1D-myo-inositol 4-phosphate (1-16:0, 2-16:1) in the cell envelope. phosphatidylinositol 4-kinase (1-16:0, 2-16:1), cell envelope (EC 2.7.1.67), encoded by RHTO_02338 or RHTO_02780 or RHTO_03971. Included by getModelFromHomology
- ATP + 1-phosphatidyl-1D-myo-inositol 4-phosphate (1-16:0, 2-16:1) → H+ + ADP + 1-phosphatidyl-1D-myo-inositol 4,5-bisphosphate (1-16:0, 2-16:1) in the cell envelope. PI 4-P 5-kinase (1-16:0, 2-16:1), cell envelope (EC 2.7.1.68), encoded by RHTO_00646. Included by getModelFromHomology
- 1-phosphatidyl-1D-myo-inositol 4,5-bisphosphate (1-16:0, 2-16:1) + H2O → 1-phosphatidyl-1D-myo-inositol 4-phosphate (1-16:0, 2-16:1) + phosphate in the cell envelope. PI 4,5-P2 phosphatase (1-16:0, 2-16:1), cell envelope (EC 3.1.3.-, 3.1.3.36), encoded by RHTO_02876 or RHTO_02964. Included by getModelFromHomology
- 1-phosphatidyl-1D-myo-inositol 4-phosphate (1-16:0, 2-16:1) + H2O → 1-phosphatidyl-1D-myo-inositol (1-16:0, 2-16:1) + phosphate in the cell envelope. PI 4-P phosphatase (1-16:0, 2-16:1), cell envelope (EC 3.1.3.-, 3.1.3.36), encoded by RHTO_02876 or RHTO_02964. Included by getModelFromHomology
- H2O + 1-phosphatidyl-1D-myo-inositol 3,5-bisphosphate (1-16:1, 2-16:1) → phosphate + 1-phosphatidyl-1D-myo-inositol 3-phosphate (1-16:1, 2-16:1) in the cell envelope. PI 3,5-P2 phosphatase (1-16:1, 2-16:1), cell envelope (EC 3.1.3.-, 3.1.3.36), encoded by RHTO_02876 or RHTO_02964. Included by getModelFromHomology
- H2O + 1-phosphatidyl-1D-myo-inositol 3-phosphate (1-16:1, 2-16:1) → 1-phosphatidyl-1D-myo-inositol (1-16:1, 2-16:1) + phosphate in the cell envelope. PI 3-P phosphatase (1-16:1, 2-16:1), cell envelope (EC 3.1.3.-, 3.1.3.36), encoded by RHTO_02876 or RHTO_02964. Included by getModelFromHomology
- ATP + 1-phosphatidyl-1D-myo-inositol (1-16:1, 2-16:1) → H+ + ADP + 1-phosphatidyl-1D-myo-inositol 4-phosphate (1-16:1, 2-16:1) in the cell envelope. phosphatidylinositol 4-kinase (1-16:1, 2-16:1), cell envelope (EC 2.7.1.67), encoded by RHTO_02338 or RHTO_02780 or RHTO_03971. Included by getModelFromHomology
- ATP + 1-phosphatidyl-1D-myo-inositol 4-phosphate (1-16:1, 2-16:1) → H+ + ADP + 1-phosphatidyl-1D-myo-inositol 4,5-bisphosphate (1-16:1, 2-16:1) in the cell envelope. PI 4-P 5-kinase (1-16:1, 2-16:1), cell envelope (EC 2.7.1.68), encoded by RHTO_00646. Included by getModelFromHomology
- 1-phosphatidyl-1D-myo-inositol 4,5-bisphosphate (1-16:1, 2-16:1) + H2O → 1-phosphatidyl-1D-myo-inositol 4-phosphate (1-16:1, 2-16:1) + phosphate in the cell envelope. PI 4,5-P2 phosphatase (1-16:1, 2-16:1), cell envelope (EC 3.1.3.-, 3.1.3.36), encoded by RHTO_02876 or RHTO_02964. Included by getModelFromHomology
- 1-phosphatidyl-1D-myo-inositol 4-phosphate (1-16:1, 2-16:1) + H2O → 1-phosphatidyl-1D-myo-inositol (1-16:1, 2-16:1) + phosphate in the cell envelope. PI 4-P phosphatase (1-16:1, 2-16:1), cell envelope (EC 3.1.3.-, 3.1.3.36), encoded by RHTO_02876 or RHTO_02964. Included by getModelFromHomology
- H2O + 1-phosphatidyl-1D-myo-inositol 3,5-bisphosphate (1-18:0, 2-16:1) → phosphate + 1-phosphatidyl-1D-myo-inositol 3-phosphate (1-18:0, 2-16:1) in the cell envelope. PI 3,5-P2 phosphatase (1-18:0, 2-16:1), cell envelope (EC 3.1.3.-, 3.1.3.36), encoded by RHTO_02876 or RHTO_02964. Included by getModelFromHomology
- H2O + 1-phosphatidyl-1D-myo-inositol 3-phosphate (1-18:0, 2-16:1) → 1-phosphatidyl-1D-myo-inositol (1-18:0, 2-16:1) + phosphate in the cell envelope. PI 3-P phosphatase (1-18:0, 2-16:1), cell envelope (EC 3.1.3.-, 3.1.3.36), encoded by RHTO_02876 or RHTO_02964. Included by getModelFromHomology
- ATP + 1-phosphatidyl-1D-myo-inositol (1-18:0, 2-16:1) → H+ + ADP + 1-phosphatidyl-1D-myo-inositol 4-phosphate (1-18:0, 2-16:1) in the cell envelope. phosphatidylinositol 4-kinase (1-18:0, 2-16:1), cell envelope (EC 2.7.1.67), encoded by RHTO_02338 or RHTO_02780 or RHTO_03971. Included by getModelFromHomology
- ATP + 1-phosphatidyl-1D-myo-inositol 4-phosphate (1-18:0, 2-16:1) → H+ + ADP + 1-phosphatidyl-1D-myo-inositol 4,5-bisphosphate (1-18:0, 2-16:1) in the cell envelope. PI 4-P 5-kinase (1-18:0, 2-16:1), cell envelope (EC 2.7.1.68), encoded by RHTO_00646. Included by getModelFromHomology
- 1-phosphatidyl-1D-myo-inositol 4,5-bisphosphate (1-18:0, 2-16:1) + H2O → 1-phosphatidyl-1D-myo-inositol 4-phosphate (1-18:0, 2-16:1) + phosphate in the cell envelope. PI 4,5-P2 phosphatase (1-18:0, 2-16:1), cell envelope (EC 3.1.3.-, 3.1.3.36), encoded by RHTO_02876 or RHTO_02964. Included by getModelFromHomology
- 1-phosphatidyl-1D-myo-inositol 4-phosphate (1-18:0, 2-16:1) + H2O → 1-phosphatidyl-1D-myo-inositol (1-18:0, 2-16:1) + phosphate in the cell envelope. PI 4-P phosphatase (1-18:0, 2-16:1), cell envelope (EC 3.1.3.-, 3.1.3.36), encoded by RHTO_02876 or RHTO_02964. Included by getModelFromHomology
- H2O + 1-phosphatidyl-1D-myo-inositol 3,5-bisphosphate (1-18:1, 2-16:1) → phosphate + 1-phosphatidyl-1D-myo-inositol 3-phosphate (1-18:1, 2-16:1) in the cell envelope. PI 3,5-P2 phosphatase (1-18:1, 2-16:1), cell envelope (EC 3.1.3.-, 3.1.3.36), encoded by RHTO_02876 or RHTO_02964. Included by getModelFromHomology
- H2O + 1-phosphatidyl-1D-myo-inositol 3-phosphate (1-18:1, 2-16:1) → 1-phosphatidyl-1D-myo-inositol (1-18:1, 2-16:1) + phosphate in the cell envelope. PI 3-P phosphatase (1-18:1, 2-16:1), cell envelope (EC 3.1.3.-, 3.1.3.36), encoded by RHTO_02876 or RHTO_02964. Included by getModelFromHomology
- ATP + 1-phosphatidyl-1D-myo-inositol (1-18:1, 2-16:1) → H+ + ADP + 1-phosphatidyl-1D-myo-inositol 4-phosphate (1-18:1, 2-16:1) in the cell envelope. phosphatidylinositol 4-kinase (1-18:1, 2-16:1), cell envelope (EC 2.7.1.67), encoded by RHTO_02338 or RHTO_02780 or RHTO_03971. Included by getModelFromHomology
- ATP + 1-phosphatidyl-1D-myo-inositol 4-phosphate (1-18:1, 2-16:1) → H+ + ADP + 1-phosphatidyl-1D-myo-inositol 4,5-bisphosphate (1-18:1, 2-16:1) in the cell envelope. PI 4-P 5-kinase (1-18:1, 2-16:1), cell envelope (EC 2.7.1.68), encoded by RHTO_00646. Included by getModelFromHomology
- 1-phosphatidyl-1D-myo-inositol 4,5-bisphosphate (1-18:1, 2-16:1) + H2O → 1-phosphatidyl-1D-myo-inositol 4-phosphate (1-18:1, 2-16:1) + phosphate in the cell envelope. PI 4,5-P2 phosphatase (1-18:1, 2-16:1), cell envelope (EC 3.1.3.-, 3.1.3.36), encoded by RHTO_02876 or RHTO_02964. Included by getModelFromHomology
- 1-phosphatidyl-1D-myo-inositol 4-phosphate (1-18:1, 2-16:1) + H2O → 1-phosphatidyl-1D-myo-inositol (1-18:1, 2-16:1) + phosphate in the cell envelope. PI 4-P phosphatase (1-18:1, 2-16:1), cell envelope (EC 3.1.3.-, 3.1.3.36), encoded by RHTO_02876 or RHTO_02964. Included by getModelFromHomology
- H2O + 1-phosphatidyl-1D-myo-inositol 3,5-bisphosphate (1-16:0, 2-18:1) → phosphate + 1-phosphatidyl-1D-myo-inositol 3-phosphate (1-16:0, 2-18:1) in the cell envelope. PI 3,5-P2 phosphatase (1-16:0, 2-18:1), cell envelope (EC 3.1.3.-, 3.1.3.36), encoded by RHTO_02876 or RHTO_02964. Included by getModelFromHomology
- H2O + 1-phosphatidyl-1D-myo-inositol 3-phosphate (1-16:0, 2-18:1) → 1-phosphatidyl-1D-myo-inositol (1-16:0, 2-18:1) + phosphate in the cell envelope. PI 3-P phosphatase (1-16:0, 2-18:1), cell envelope (EC 3.1.3.-, 3.1.3.36), encoded by RHTO_02876 or RHTO_02964. Included by getModelFromHomology
- ATP + 1-phosphatidyl-1D-myo-inositol (1-16:0, 2-18:1) → H+ + ADP + 1-phosphatidyl-1D-myo-inositol 4-phosphate (1-16:0, 2-18:1) in the cell envelope. phosphatidylinositol 4-kinase (1-16:0, 2-18:1), cell envelope (EC 2.7.1.67), encoded by RHTO_02338 or RHTO_02780 or RHTO_03971. Included by getModelFromHomology
- ATP + 1-phosphatidyl-1D-myo-inositol 4-phosphate (1-16:0, 2-18:1) → H+ + ADP + 1-phosphatidyl-1D-myo-inositol 4,5-bisphosphate (1-16:0, 2-18:1) in the cell envelope. PI 4-P 5-kinase (1-16:0, 2-18:1), cell envelope (EC 2.7.1.68), encoded by RHTO_00646. Included by getModelFromHomology
- 1-phosphatidyl-1D-myo-inositol 4,5-bisphosphate (1-16:0, 2-18:1) + H2O → 1-phosphatidyl-1D-myo-inositol 4-phosphate (1-16:0, 2-18:1) + phosphate in the cell envelope. PI 4,5-P2 phosphatase (1-16:0, 2-18:1), cell envelope (EC 3.1.3.-, 3.1.3.36), encoded by RHTO_02876 or RHTO_02964. Included by getModelFromHomology
- 1-phosphatidyl-1D-myo-inositol 4-phosphate (1-16:0, 2-18:1) + H2O → 1-phosphatidyl-1D-myo-inositol (1-16:0, 2-18:1) + phosphate in the cell envelope. PI 4-P phosphatase (1-16:0, 2-18:1), cell envelope (EC 3.1.3.-, 3.1.3.36), encoded by RHTO_02876 or RHTO_02964. Included by getModelFromHomology
- H2O + 1-phosphatidyl-1D-myo-inositol 3,5-bisphosphate (1-16:1, 2-18:1) → phosphate + 1-phosphatidyl-1D-myo-inositol 3-phosphate (1-16:1, 2-18:1) in the cell envelope. PI 3,5-P2 phosphatase (1-16:1, 2-18:1), cell envelope (EC 3.1.3.-, 3.1.3.36), encoded by RHTO_02876 or RHTO_02964. Included by getModelFromHomology
- H2O + 1-phosphatidyl-1D-myo-inositol 3-phosphate (1-16:1, 2-18:1) → 1-phosphatidyl-1D-myo-inositol (1-16:1, 2-18:1) + phosphate in the cell envelope. PI 3-P phosphatase (1-16:1, 2-18:1), cell envelope (EC 3.1.3.-, 3.1.3.36), encoded by RHTO_02876 or RHTO_02964. Included by getModelFromHomology
- ATP + 1-phosphatidyl-1D-myo-inositol (1-16:1, 2-18:1) → H+ + ADP + 1-phosphatidyl-1D-myo-inositol 4-phosphate (1-16:1, 2-18:1) in the cell envelope. phosphatidylinositol 4-kinase (1-16:1, 2-18:1), cell envelope (EC 2.7.1.67), encoded by RHTO_02338 or RHTO_02780 or RHTO_03971. Included by getModelFromHomology
- ATP + 1-phosphatidyl-1D-myo-inositol 4-phosphate (1-16:1, 2-18:1) → H+ + ADP + 1-phosphatidyl-1D-myo-inositol 4,5-bisphosphate (1-16:1, 2-18:1) in the cell envelope. PI 4-P 5-kinase (1-16:1, 2-18:1), cell envelope (EC 2.7.1.68), encoded by RHTO_00646. Included by getModelFromHomology
- 1-phosphatidyl-1D-myo-inositol 4,5-bisphosphate (1-16:1, 2-18:1) + H2O → 1-phosphatidyl-1D-myo-inositol 4-phosphate (1-16:1, 2-18:1) + phosphate in the cell envelope. PI 4,5-P2 phosphatase (1-16:1, 2-18:1), cell envelope (EC 3.1.3.-, 3.1.3.36), encoded by RHTO_02876 or RHTO_02964. Included by getModelFromHomology
- 1-phosphatidyl-1D-myo-inositol 4-phosphate (1-16:1, 2-18:1) + H2O → 1-phosphatidyl-1D-myo-inositol (1-16:1, 2-18:1) + phosphate in the cell envelope. PI 4-P phosphatase (1-16:1, 2-18:1), cell envelope (EC 3.1.3.-, 3.1.3.36), encoded by RHTO_02876 or RHTO_02964. Included by getModelFromHomology
- H2O + 1-phosphatidyl-1D-myo-inositol 3,5-bisphosphate (1-18:0, 2-18:1) → phosphate + 1-phosphatidyl-1D-myo-inositol 3-phosphate (1-18:0, 2-18:1) in the cell envelope. PI 3,5-P2 phosphatase (1-18:0, 2-18:1), cell envelope (EC 3.1.3.-, 3.1.3.36), encoded by RHTO_02876 or RHTO_02964. Included by getModelFromHomology
- H2O + 1-phosphatidyl-1D-myo-inositol 3-phosphate (1-18:0, 2-18:1) → 1-phosphatidyl-1D-myo-inositol (1-18:0, 2-18:1) + phosphate in the cell envelope. PI 3-P phosphatase (1-18:0, 2-18:1), cell envelope (EC 3.1.3.-, 3.1.3.36), encoded by RHTO_02876 or RHTO_02964. Included by getModelFromHomology
- ATP + 1-phosphatidyl-1D-myo-inositol (1-18:0, 2-18:1) → H+ + ADP + 1-phosphatidyl-1D-myo-inositol 4-phosphate (1-18:0, 2-18:1) in the cell envelope. phosphatidylinositol 4-kinase (1-18:0, 2-18:1), cell envelope (EC 2.7.1.67), encoded by RHTO_02338 or RHTO_02780 or RHTO_03971. Included by getModelFromHomology
- ATP + 1-phosphatidyl-1D-myo-inositol 4-phosphate (1-18:0, 2-18:1) → H+ + ADP + 1-phosphatidyl-1D-myo-inositol 4,5-bisphosphate (1-18:0, 2-18:1) in the cell envelope. PI 4-P 5-kinase (1-18:0, 2-18:1), cell envelope (EC 2.7.1.68), encoded by RHTO_00646. Included by getModelFromHomology
- 1-phosphatidyl-1D-myo-inositol 4,5-bisphosphate (1-18:0, 2-18:1) + H2O → 1-phosphatidyl-1D-myo-inositol 4-phosphate (1-18:0, 2-18:1) + phosphate in the cell envelope. PI 4,5-P2 phosphatase (1-18:0, 2-18:1), cell envelope (EC 3.1.3.-, 3.1.3.36), encoded by RHTO_02876 or RHTO_02964. Included by getModelFromHomology
- 1-phosphatidyl-1D-myo-inositol 4-phosphate (1-18:0, 2-18:1) + H2O → 1-phosphatidyl-1D-myo-inositol (1-18:0, 2-18:1) + phosphate in the cell envelope. PI 4-P phosphatase (1-18:0, 2-18:1), cell envelope (EC 3.1.3.-, 3.1.3.36), encoded by RHTO_02876 or RHTO_02964. Included by getModelFromHomology
- H2O + 1-phosphatidyl-1D-myo-inositol 3,5-bisphosphate (1-18:1, 2-18:1) → phosphate + 1-phosphatidyl-1D-myo-inositol 3-phosphate (1-18:1, 2-18:1) in the cell envelope. PI 3,5-P2 phosphatase (1-18:1, 2-18:1), cell envelope (EC 3.1.3.-, 3.1.3.36), encoded by RHTO_02876 or RHTO_02964. Included by getModelFromHomology
- H2O + 1-phosphatidyl-1D-myo-inositol 3-phosphate (1-18:1, 2-18:1) → 1-phosphatidyl-1D-myo-inositol (1-18:1, 2-18:1) + phosphate in the cell envelope. PI 3-P phosphatase (1-18:1, 2-18:1), cell envelope (EC 3.1.3.-, 3.1.3.36), encoded by RHTO_02876 or RHTO_02964. Included by getModelFromHomology
- ATP + 1-phosphatidyl-1D-myo-inositol (1-18:1, 2-18:1) → H+ + ADP + 1-phosphatidyl-1D-myo-inositol 4-phosphate (1-18:1, 2-18:1) in the cell envelope. phosphatidylinositol 4-kinase (1-18:1, 2-18:1), cell envelope (EC 2.7.1.67), encoded by RHTO_02338 or RHTO_02780 or RHTO_03971. Included by getModelFromHomology
- ATP + 1-phosphatidyl-1D-myo-inositol 4-phosphate (1-18:1, 2-18:1) → H+ + ADP + 1-phosphatidyl-1D-myo-inositol 4,5-bisphosphate (1-18:1, 2-18:1) in the cell envelope. PI 4-P 5-kinase (1-18:1, 2-18:1), cell envelope (EC 2.7.1.68), encoded by RHTO_00646. Included by getModelFromHomology
- 1-phosphatidyl-1D-myo-inositol 4,5-bisphosphate (1-18:1, 2-18:1) + H2O → 1-phosphatidyl-1D-myo-inositol 4-phosphate (1-18:1, 2-18:1) + phosphate in the cell envelope. PI 4,5-P2 phosphatase (1-18:1, 2-18:1), cell envelope (EC 3.1.3.-, 3.1.3.36), encoded by RHTO_02876 or RHTO_02964. Included by getModelFromHomology
- 1-phosphatidyl-1D-myo-inositol 4-phosphate (1-18:1, 2-18:1) + H2O → 1-phosphatidyl-1D-myo-inositol (1-18:1, 2-18:1) + phosphate in the cell envelope. PI 4-P phosphatase (1-18:1, 2-18:1), cell envelope (EC 3.1.3.-, 3.1.3.36), encoded by RHTO_02876 or RHTO_02964. Included by getModelFromHomology
- H2O + 1-phosphatidyl-1D-myo-inositol 3,5-bisphosphate (1-16:0, 2-16:1) → phosphate + 1-phosphatidyl-1D-myo-inositol 3-phosphate (1-16:0, 2-16:1) in the cytoplasm. PI 3,5-P2 phosphatase (1-16:0, 2-16:1), cytoplasm (EC 3.1.3.-, 3.1.3.36), encoded by RHTO_02876 or RHTO_02964. Included by getModelFromHomology
- H2O + 1-phosphatidyl-1D-myo-inositol 3-phosphate (1-16:0, 2-16:1) → phosphate + 1-phosphatidyl-1D-myo-inositol (1-16:0, 2-16:1) in the cytoplasm. PI 3-P phosphatase (1-16:0, 2-16:1), cytoplasm (EC 3.1.3.-, 3.1.3.36, 3.1.3.64), encoded by RHTO_02876 or RHTO_02964 or RHTO_07005. Included by getModelFromHomology
- H2O + 1-phosphatidyl-1D-myo-inositol 3,5-bisphosphate (1-16:1, 2-16:1) → phosphate + 1-phosphatidyl-1D-myo-inositol 3-phosphate (1-16:1, 2-16:1) in the cytoplasm. PI 3,5-P2 phosphatase (1-16:1, 2-16:1), cytoplasm (EC 3.1.3.-, 3.1.3.36), encoded by RHTO_02876 or RHTO_02964. Included by getModelFromHomology
- H2O + 1-phosphatidyl-1D-myo-inositol 3-phosphate (1-16:1, 2-16:1) → phosphate + 1-phosphatidyl-1D-myo-inositol (1-16:1, 2-16:1) in the cytoplasm. PI 3-P phosphatase (1-16:1, 2-16:1), cytoplasm (EC 3.1.3.-, 3.1.3.36, 3.1.3.64), encoded by RHTO_02876 or RHTO_02964 or RHTO_07005. Included by getModelFromHomology
- H2O + 1-phosphatidyl-1D-myo-inositol 3,5-bisphosphate (1-18:0, 2-16:1) → phosphate + 1-phosphatidyl-1D-myo-inositol 3-phosphate (1-18:0, 2-16:1) in the cytoplasm. PI 3,5-P2 phosphatase (1-18:0, 2-16:1), cytoplasm (EC 3.1.3.-, 3.1.3.36), encoded by RHTO_02876 or RHTO_02964. Included by getModelFromHomology
- H2O + 1-phosphatidyl-1D-myo-inositol 3-phosphate (1-18:0, 2-16:1) → phosphate + 1-phosphatidyl-1D-myo-inositol (1-18:0, 2-16:1) in the cytoplasm. PI 3-P phosphatase (1-18:0, 2-16:1), cytoplasm (EC 3.1.3.-, 3.1.3.36, 3.1.3.64), encoded by RHTO_02876 or RHTO_02964 or RHTO_07005. Included by getModelFromHomology
- H2O + 1-phosphatidyl-1D-myo-inositol 3,5-bisphosphate (1-18:1, 2-16:1) → phosphate + 1-phosphatidyl-1D-myo-inositol 3-phosphate (1-18:1, 2-16:1) in the cytoplasm. PI 3,5-P2 phosphatase (1-18:1, 2-16:1), cytoplasm (EC 3.1.3.-, 3.1.3.36), encoded by RHTO_02876 or RHTO_02964. Included by getModelFromHomology
- H2O + 1-phosphatidyl-1D-myo-inositol 3-phosphate (1-18:1, 2-16:1) → phosphate + 1-phosphatidyl-1D-myo-inositol (1-18:1, 2-16:1) in the cytoplasm. PI 3-P phosphatase (1-18:1, 2-16:1), cytoplasm (EC 3.1.3.-, 3.1.3.36, 3.1.3.64), encoded by RHTO_02876 or RHTO_02964 or RHTO_07005. Included by getModelFromHomology
- H2O + 1-phosphatidyl-1D-myo-inositol 3,5-bisphosphate (1-16:0, 2-18:1) → phosphate + 1-phosphatidyl-1D-myo-inositol 3-phosphate (1-16:0, 2-18:1) in the cytoplasm. PI 3,5-P2 phosphatase (1-16:0, 2-18:1), cytoplasm (EC 3.1.3.-, 3.1.3.36), encoded by RHTO_02876 or RHTO_02964. Included by getModelFromHomology
- H2O + 1-phosphatidyl-1D-myo-inositol 3-phosphate (1-16:0, 2-18:1) → phosphate + 1-phosphatidyl-1D-myo-inositol (1-16:0, 2-18:1) in the cytoplasm. PI 3-P phosphatase (1-16:0, 2-18:1), cytoplasm (EC 3.1.3.-, 3.1.3.36, 3.1.3.64), encoded by RHTO_02876 or RHTO_02964 or RHTO_07005. Included by getModelFromHomology
- H2O + 1-phosphatidyl-1D-myo-inositol 3,5-bisphosphate (1-16:1, 2-18:1) → phosphate + 1-phosphatidyl-1D-myo-inositol 3-phosphate (1-16:1, 2-18:1) in the cytoplasm. PI 3,5-P2 phosphatase (1-16:1, 2-18:1), cytoplasm (EC 3.1.3.-, 3.1.3.36), encoded by RHTO_02876 or RHTO_02964. Included by getModelFromHomology
- H2O + 1-phosphatidyl-1D-myo-inositol 3-phosphate (1-16:1, 2-18:1) → phosphate + 1-phosphatidyl-1D-myo-inositol (1-16:1, 2-18:1) in the cytoplasm. PI 3-P phosphatase (1-16:1, 2-18:1), cytoplasm (EC 3.1.3.-, 3.1.3.36, 3.1.3.64), encoded by RHTO_02876 or RHTO_02964 or RHTO_07005. Included by getModelFromHomology
- H2O + 1-phosphatidyl-1D-myo-inositol 3,5-bisphosphate (1-18:0, 2-18:1) → phosphate + 1-phosphatidyl-1D-myo-inositol 3-phosphate (1-18:0, 2-18:1) in the cytoplasm. PI 3,5-P2 phosphatase (1-18:0, 2-18:1), cytoplasm (EC 3.1.3.-, 3.1.3.36), encoded by RHTO_02876 or RHTO_02964. Included by getModelFromHomology
- H2O + 1-phosphatidyl-1D-myo-inositol 3-phosphate (1-18:0, 2-18:1) → phosphate + 1-phosphatidyl-1D-myo-inositol (1-18:0, 2-18:1) in the cytoplasm. PI 3-P phosphatase (1-18:0, 2-18:1), cytoplasm (EC 3.1.3.-, 3.1.3.36, 3.1.3.64), encoded by RHTO_02876 or RHTO_02964 or RHTO_07005. Included by getModelFromHomology
- H2O + 1-phosphatidyl-1D-myo-inositol 3,5-bisphosphate (1-18:1, 2-18:1) → phosphate + 1-phosphatidyl-1D-myo-inositol 3-phosphate (1-18:1, 2-18:1) in the cytoplasm. PI 3,5-P2 phosphatase (1-18:1, 2-18:1), cytoplasm (EC 3.1.3.-, 3.1.3.36), encoded by RHTO_02876 or RHTO_02964. Included by getModelFromHomology
- H2O + 1-phosphatidyl-1D-myo-inositol 3-phosphate (1-18:1, 2-18:1) → phosphate + 1-phosphatidyl-1D-myo-inositol (1-18:1, 2-18:1) in the cytoplasm. PI 3-P phosphatase (1-18:1, 2-18:1), cytoplasm (EC 3.1.3.-, 3.1.3.36, 3.1.3.64), encoded by RHTO_02876 or RHTO_02964 or RHTO_07005. Included by getModelFromHomology
- H2O + 1-phosphatidyl-1D-myo-inositol 4,5-bisphosphate (1-16:0, 2-16:1) → phosphate + 1-phosphatidyl-1D-myo-inositol 4-phosphate (1-16:0, 2-16:1) in the cytoplasm. PI 4,5-P2 phosphatase (1-16:0, 2-16:1), cytoplasm (EC 3.1.3.-, 3.1.3.36), encoded by RHTO_02876 or RHTO_02964. Included by getModelFromHomology
- H2O + 1-phosphatidyl-1D-myo-inositol 4-phosphate (1-16:0, 2-16:1) → phosphate + 1-phosphatidyl-1D-myo-inositol (1-16:0, 2-16:1) in the cytoplasm. PI 4-P phosphatase (1-16:0, 2-16:1), cytoplasm (EC 3.1.3.-, 3.1.3.36), encoded by RHTO_02876 or RHTO_02964. Included by getModelFromHomology
- H2O + 1-phosphatidyl-1D-myo-inositol 4,5-bisphosphate (1-16:1, 2-16:1) → phosphate + 1-phosphatidyl-1D-myo-inositol 4-phosphate (1-16:1, 2-16:1) in the cytoplasm. PI 4,5-P2 phosphatase (1-16:1, 2-16:1), cytoplasm (EC 3.1.3.-, 3.1.3.36), encoded by RHTO_02876 or RHTO_02964. Included by getModelFromHomology
- H2O + 1-phosphatidyl-1D-myo-inositol 4-phosphate (1-16:1, 2-16:1) → phosphate + 1-phosphatidyl-1D-myo-inositol (1-16:1, 2-16:1) in the cytoplasm. PI 4-P phosphatase (1-16:1, 2-16:1), cytoplasm (EC 3.1.3.-, 3.1.3.36), encoded by RHTO_02876 or RHTO_02964. Included by getModelFromHomology
- H2O + 1-phosphatidyl-1D-myo-inositol 4,5-bisphosphate (1-18:0, 2-16:1) → phosphate + 1-phosphatidyl-1D-myo-inositol 4-phosphate (1-18:0, 2-16:1) in the cytoplasm. PI 4,5-P2 phosphatase (1-18:0, 2-16:1), cytoplasm (EC 3.1.3.-, 3.1.3.36), encoded by RHTO_02876 or RHTO_02964. Included by getModelFromHomology
- H2O + 1-phosphatidyl-1D-myo-inositol 4-phosphate (1-18:0, 2-16:1) → phosphate + 1-phosphatidyl-1D-myo-inositol (1-18:0, 2-16:1) in the cytoplasm. PI 4-P phosphatase (1-18:0, 2-16:1), cytoplasm (EC 3.1.3.-, 3.1.3.36), encoded by RHTO_02876 or RHTO_02964. Included by getModelFromHomology
- H2O + 1-phosphatidyl-1D-myo-inositol 4,5-bisphosphate (1-18:1, 2-16:1) → phosphate + 1-phosphatidyl-1D-myo-inositol 4-phosphate (1-18:1, 2-16:1) in the cytoplasm. PI 4,5-P2 phosphatase (1-18:1, 2-16:1), cytoplasm (EC 3.1.3.-, 3.1.3.36), encoded by RHTO_02876 or RHTO_02964. Included by getModelFromHomology
- H2O + 1-phosphatidyl-1D-myo-inositol 4-phosphate (1-18:1, 2-16:1) → phosphate + 1-phosphatidyl-1D-myo-inositol (1-18:1, 2-16:1) in the cytoplasm. PI 4-P phosphatase (1-18:1, 2-16:1), cytoplasm (EC 3.1.3.-, 3.1.3.36), encoded by RHTO_02876 or RHTO_02964. Included by getModelFromHomology
- H2O + 1-phosphatidyl-1D-myo-inositol 4,5-bisphosphate (1-16:0, 2-18:1) → phosphate + 1-phosphatidyl-1D-myo-inositol 4-phosphate (1-16:0, 2-18:1) in the cytoplasm. PI 4,5-P2 phosphatase (1-16:0, 2-18:1), cytoplasm (EC 3.1.3.-, 3.1.3.36), encoded by RHTO_02876 or RHTO_02964. Included by getModelFromHomology
- H2O + 1-phosphatidyl-1D-myo-inositol 4-phosphate (1-16:0, 2-18:1) → phosphate + 1-phosphatidyl-1D-myo-inositol (1-16:0, 2-18:1) in the cytoplasm. PI 4-P phosphatase (1-16:0, 2-18:1), cytoplasm (EC 3.1.3.-, 3.1.3.36), encoded by RHTO_02876 or RHTO_02964. Included by getModelFromHomology
- H2O + 1-phosphatidyl-1D-myo-inositol 4,5-bisphosphate (1-16:1, 2-18:1) → phosphate + 1-phosphatidyl-1D-myo-inositol 4-phosphate (1-16:1, 2-18:1) in the cytoplasm. PI 4,5-P2 phosphatase (1-16:1, 2-18:1), cytoplasm (EC 3.1.3.-, 3.1.3.36), encoded by RHTO_02876 or RHTO_02964. Included by getModelFromHomology
- H2O + 1-phosphatidyl-1D-myo-inositol 4-phosphate (1-16:1, 2-18:1) → phosphate + 1-phosphatidyl-1D-myo-inositol (1-16:1, 2-18:1) in the cytoplasm. PI 4-P phosphatase (1-16:1, 2-18:1), cytoplasm (EC 3.1.3.-, 3.1.3.36), encoded by RHTO_02876 or RHTO_02964. Included by getModelFromHomology
- H2O + 1-phosphatidyl-1D-myo-inositol 4,5-bisphosphate (1-18:0, 2-18:1) → phosphate + 1-phosphatidyl-1D-myo-inositol 4-phosphate (1-18:0, 2-18:1) in the cytoplasm. PI 4,5-P2 phosphatase (1-18:0, 2-18:1), cytoplasm (EC 3.1.3.-, 3.1.3.36), encoded by RHTO_02876 or RHTO_02964. Included by getModelFromHomology
- H2O + 1-phosphatidyl-1D-myo-inositol 4-phosphate (1-18:0, 2-18:1) → phosphate + 1-phosphatidyl-1D-myo-inositol (1-18:0, 2-18:1) in the cytoplasm. PI 4-P phosphatase (1-18:0, 2-18:1), cytoplasm (EC 3.1.3.-, 3.1.3.36), encoded by RHTO_02876 or RHTO_02964. Included by getModelFromHomology
- H2O + 1-phosphatidyl-1D-myo-inositol 4,5-bisphosphate (1-18:1, 2-18:1) → phosphate + 1-phosphatidyl-1D-myo-inositol 4-phosphate (1-18:1, 2-18:1) in the cytoplasm. PI 4,5-P2 phosphatase (1-18:1, 2-18:1), cytoplasm (EC 3.1.3.-, 3.1.3.36), encoded by RHTO_02876 or RHTO_02964. Included by getModelFromHomology
- H2O + 1-phosphatidyl-1D-myo-inositol 4-phosphate (1-18:1, 2-18:1) → phosphate + 1-phosphatidyl-1D-myo-inositol (1-18:1, 2-18:1) in the cytoplasm. PI 4-P phosphatase (1-18:1, 2-18:1), cytoplasm (EC 3.1.3.-, 3.1.3.36), encoded by RHTO_02876 or RHTO_02964. Included by getModelFromHomology
- H2O + 1-phosphatidyl-1D-myo-inositol 4,5-bisphosphate (1-16:0, 2-16:1) → phosphate + 1-phosphatidyl-1D-myo-inositol 4-phosphate (1-16:0, 2-16:1) in the endoplasmic reticulum membrane. PI 4,5-P2 phosphatase (1-16:0, 2-16:1), ER membrane (EC 3.1.3.36), encoded by RHTO_03165. Included by getModelFromHomology
- H2O + 1-phosphatidyl-1D-myo-inositol 4-phosphate (1-16:0, 2-16:1) → phosphate + 1-phosphatidyl-1D-myo-inositol (1-16:0, 2-16:1) in the endoplasmic reticulum membrane. PI 4-P phosphatase (1-16:0, 2-16:1), ER membrane (EC 3.1.3.-), encoded by RHTO_03093 or RHTO_06596. Included by getModelFromHomology
- H2O + 1-phosphatidyl-1D-myo-inositol 4,5-bisphosphate (1-16:1, 2-16:1) → phosphate + 1-phosphatidyl-1D-myo-inositol 4-phosphate (1-16:1, 2-16:1) in the endoplasmic reticulum membrane. PI 4,5-P2 phosphatase (1-16:1, 2-16:1), ER membrane (EC 3.1.3.36), encoded by RHTO_03165. Included by getModelFromHomology
- H2O + 1-phosphatidyl-1D-myo-inositol 4-phosphate (1-16:1, 2-16:1) → phosphate + 1-phosphatidyl-1D-myo-inositol (1-16:1, 2-16:1) in the endoplasmic reticulum membrane. PI 4-P phosphatase (1-16:1, 2-16:1), ER membrane (EC 3.1.3.-), encoded by RHTO_03093 or RHTO_06596. Included by getModelFromHomology
- H2O + 1-phosphatidyl-1D-myo-inositol 4,5-bisphosphate (1-18:0, 2-16:1) → phosphate + 1-phosphatidyl-1D-myo-inositol 4-phosphate (1-18:0, 2-16:1) in the endoplasmic reticulum membrane. PI 4,5-P2 phosphatase (1-18:0, 2-16:1), ER membrane (EC 3.1.3.36), encoded by RHTO_03165. Included by getModelFromHomology
- H2O + 1-phosphatidyl-1D-myo-inositol 4-phosphate (1-18:0, 2-16:1) → phosphate + 1-phosphatidyl-1D-myo-inositol (1-18:0, 2-16:1) in the endoplasmic reticulum membrane. PI 4-P phosphatase (1-18:0, 2-16:1), ER membrane (EC 3.1.3.-), encoded by RHTO_03093 or RHTO_06596. Included by getModelFromHomology
- H2O + 1-phosphatidyl-1D-myo-inositol 4,5-bisphosphate (1-18:1, 2-16:1) → phosphate + 1-phosphatidyl-1D-myo-inositol 4-phosphate (1-18:1, 2-16:1) in the endoplasmic reticulum membrane. PI 4,5-P2 phosphatase (1-18:1, 2-16:1), ER membrane (EC 3.1.3.36), encoded by RHTO_03165. Included by getModelFromHomology
- H2O + 1-phosphatidyl-1D-myo-inositol 4-phosphate (1-18:1, 2-16:1) → phosphate + 1-phosphatidyl-1D-myo-inositol (1-18:1, 2-16:1) in the endoplasmic reticulum membrane. PI 4-P phosphatase (1-18:1, 2-16:1), ER membrane (EC 3.1.3.-), encoded by RHTO_03093 or RHTO_06596. Included by getModelFromHomology
- H2O + 1-phosphatidyl-1D-myo-inositol 4,5-bisphosphate (1-16:0, 2-18:1) → phosphate + 1-phosphatidyl-1D-myo-inositol 4-phosphate (1-16:0, 2-18:1) in the endoplasmic reticulum membrane. PI 4,5-P2 phosphatase (1-16:0, 2-18:1), ER membrane (EC 3.1.3.36), encoded by RHTO_03165. Included by getModelFromHomology
- H2O + 1-phosphatidyl-1D-myo-inositol 4-phosphate (1-16:0, 2-18:1) → phosphate + 1-phosphatidyl-1D-myo-inositol (1-16:0, 2-18:1) in the endoplasmic reticulum membrane. PI 4-P phosphatase (1-16:0, 2-18:1), ER membrane (EC 3.1.3.-), encoded by RHTO_03093 or RHTO_06596. Included by getModelFromHomology
- H2O + 1-phosphatidyl-1D-myo-inositol 4,5-bisphosphate (1-16:1, 2-18:1) → phosphate + 1-phosphatidyl-1D-myo-inositol 4-phosphate (1-16:1, 2-18:1) in the endoplasmic reticulum membrane. PI 4,5-P2 phosphatase (1-16:1, 2-18:1), ER membrane (EC 3.1.3.36), encoded by RHTO_03165. Included by getModelFromHomology
- H2O + 1-phosphatidyl-1D-myo-inositol 4-phosphate (1-16:1, 2-18:1) → phosphate + 1-phosphatidyl-1D-myo-inositol (1-16:1, 2-18:1) in the endoplasmic reticulum membrane. PI 4-P phosphatase (1-16:1, 2-18:1), ER membrane (EC 3.1.3.-), encoded by RHTO_03093 or RHTO_06596. Included by getModelFromHomology
- H2O + 1-phosphatidyl-1D-myo-inositol 4,5-bisphosphate (1-18:0, 2-18:1) → phosphate + 1-phosphatidyl-1D-myo-inositol 4-phosphate (1-18:0, 2-18:1) in the endoplasmic reticulum membrane. PI 4,5-P2 phosphatase (1-18:0, 2-18:1), ER membrane (EC 3.1.3.36), encoded by RHTO_03165. Included by getModelFromHomology
- H2O + 1-phosphatidyl-1D-myo-inositol 4-phosphate (1-18:0, 2-18:1) → phosphate + 1-phosphatidyl-1D-myo-inositol (1-18:0, 2-18:1) in the endoplasmic reticulum membrane. PI 4-P phosphatase (1-18:0, 2-18:1), ER membrane (EC 3.1.3.-), encoded by RHTO_03093 or RHTO_06596. Included by getModelFromHomology
- H2O + 1-phosphatidyl-1D-myo-inositol 4,5-bisphosphate (1-18:1, 2-18:1) → phosphate + 1-phosphatidyl-1D-myo-inositol 4-phosphate (1-18:1, 2-18:1) in the endoplasmic reticulum membrane. PI 4,5-P2 phosphatase (1-18:1, 2-18:1), ER membrane (EC 3.1.3.36), encoded by RHTO_03165. Included by getModelFromHomology
- H2O + 1-phosphatidyl-1D-myo-inositol 4-phosphate (1-18:1, 2-18:1) → phosphate + 1-phosphatidyl-1D-myo-inositol (1-18:1, 2-18:1) in the endoplasmic reticulum membrane. PI 4-P phosphatase (1-18:1, 2-18:1), ER membrane (EC 3.1.3.-), encoded by RHTO_03093 or RHTO_06596. Included by getModelFromHomology

Subsystem: Inositol phosphate metabolism